Left side:
- a cytidine in RNA: GENERIC:15704; reactive part CMP residue (CHEBI:82748)
- S-adenosyl-L-methionine [S-adenosyl-L-methionine zwitterion]: CHEBI:59789; formula C15H23N6O5S, charge 1; SMILES C[S+](CC[C@H]([NH3+])C(=O)[O-])C[C@H]1O[C@@H](n2cnc3c(N)ncnc32)[C@H](O)[C@@H]1O
Right side:
- a 5-methylcytidine in RNA: GENERIC:15825; reactive part 5-methylcytidine 5'-phosphate residue (CHEBI:74483)
- S-adenosyl-L-homocysteine [S-adenosyl-L-homocysteine zwitterion]: CHEBI:57856; formula C14H20N6O5S, charge 0; SMILES Nc1ncnc2c1ncn2[C@@H]1O[C@H](CSCC[C@H]([NH3+])C(=O)[O-])[C@@H](O)[C@H]1O
- H(+) [hydron]: CHEBI:15378; formula H, charge 1; SMILES [H+]
Reaction SMILES (left to right): *O[C@H]1[C@@H](O)[C@H](N2C=CC(N)=NC2=O)O[C@@H]1COP(*)(=O)[O-].C[S+](CC[C@H]([NH3+])C(=O)[O-])C[C@H]1O[C@@H](N2C=NC3=C2N=CN=C3N)[C@H](O)[C@@H]1O>>*O[C@H]1[C@@H](O)[C@H](N2C=C(C)C(N)=NC2=O)O[C@@H]1COP(*)(=O)[O-].NC1=NC=NC2=C1N=CN2[C@@H]1O[C@H](CSCC[C@H]([NH3+])C(=O)[O-])[C@@H](O)[C@H]1O.[H+]
Status: approved, chemically balanced.

These participants make up RHEA:61460: a cytidine in RNA + S-adenosyl-L-methionine = a 5-methylcytidine in RNA + S-adenosyl-L-homocysteine + H(+)
General form of 3 reaction(s):
- a cytidine in mRNA + S-adenosyl-L-methionine = a 5-methylcytidine in mRNA + S-adenosyl-L-homocysteine + H(+) (RHEA:61464)
- a cytidine in tRNA + S-adenosyl-L-methionine = a 5-methylcytidine in tRNA + S-adenosyl-L-homocysteine + H(+) (RHEA:61468)
- a cytidine in rRNA + S-adenosyl-L-methionine = a 5-methylcytidine in rRNA + S-adenosyl-L-homocysteine + H(+) (RHEA:61484)
